Complex: Hcn3-Kcne2 complex
Organism: Cricetulus griseus
Source: CORUM 5.0

Subunits:
Hcn3
Kcne2